Subunit: BICC1
Organism: Homo sapiens

Complexes listed under this subunit:
1. BICC1 x3 [PDB; PDB:4rqm, PDB:4rqn, PDB:6gy4]